A KEGG ortholog group

## Pathways
  Plant hormone signal transduction (map04075)
  Circadian rhythm - plant (map04712)

## Functional classification
  KEGG Orthology (KO) > Brite Hierarchies > Protein families: genetic information processing > Transcription factors
  Transcription factors > Eukaryotic type > Basic helix-loop-helix (bHLH) > HLH domain only

The ortholog described above: phytochrome-interacting factor 3
KEGG ortholog K12126
Symbol: PIF3

## Genes in model organisms
  Arabidopsis thaliana (thale cress): PIF3
  Oryza sativa japonica (Japanese rice): 4327916, APG

## References
  Ni M et al. PIF3, a phytochrome-interacting factor necessary for normal photoinduced signal transduction, is a novel basic helix-loop-helix protein. Cell 95:657-67 (1998) PMID:9845368
  Martinez-Garcia JF et al. Direct targeting of light signals to a promoter element-bound transcription factor. Science 288:859-63 (2000) doi:10.1126/science.288.5467.859
